palustradiene-diol (cpd25394) in ModelSEED biochemistry

formula C20H32O2, charge 0, mass 304.0; SMILES CC(C)C1=CC2=C(CC1)[C@@]1(C)CCC[C@@](C)(C(O)O)[C@@H]1CC2; InChIKey HTUXDQHGRVMWAC-MISYRCLQSA-N

MetaCyc CPD-8715

Formed in:
- NADPH + O2 + H+ + Palustradienol => H2O + NADP + palustradiene-diol (rxn24981, EC 1.14.13.-)
Consumed in:
- palustradiene-diol <=> H2O + Palustradienal (rxn24982)
- NADP + palustradiene-diol <=> NADPH + 7 H+ + Crocetin dialdehyde (rxn36218, EC 1.1.1.71)
- NAD + palustradiene-diol <=> NADH + 7 H+ + Crocetin dialdehyde (rxn36219, EC 1.1.1.71)